Pathway of ER-positive breast cancer target PPI network (blue circle stands for breast cancer gene; red diamond stands for pathway)
Exploring the Pharmacological Mechanism of Danzhi Xiaoyao Powder on ER-Positive Breast Cancer by a Network Pharmacology Approach. Kailin Yang, et al. Evid Based Complement Alternat Med. 2018;2018:5059743. PMC5859839, F3

Automatic matches of the figure's words to Homo sapiens gene names (unchecked): CCND1, EGFR, EGF, IGF1, PIK3CA, MTOR, MYB, MYC, GLI2, SRC, YAP1, STAT5B, TP53, JAK2, PTGS2, ELF5, KDR, SIRT1, EIF4E, PLK1, PAK1, ESR1, PPP2R2A, ESR2, BCL2
